Category: Pontocerebellar hypoplasia
Organism: Homo sapiens
Source: UniProt keyword, keyword

Members (4):
RARS2, TSEN2, TSEN34, TSEN54